Curated chemical-gene interactions, Comparative Toxicogenomics Database
Organism: Homo sapiens

Interactions in context:
- NAT1 protein results in increased acetylation of the compound (PMID 15627487)
- NAT2 protein results in increased acetylation of the compound (PMID 15627487)

Compound: 4-bromoaniline (MeSH C023621)
